PdxQ - Bacillales
Bacillales, RegPrecise 3

Biological process: Pyridoxine/pyridoxal homeostasis
Regulator family: GntR/MocR
Regulator type: Transcription factor
Genomes: Geobacillus kaustophilus HTA426 (3 genes); Bacillus amyloliquefaciens FZB42 (2 genes)
Most common sites: CTGACAT-(16)-TTGTCAC-(7)-ATGTCAG, CTGACAT-(16)-CTGTACC-(7)-ATGTCAG, CTGACAT-(16)-CTGTACC-(7)-ATGTCAT

Regulated gene orthologs, most conserved first:
- pdxO2 (Pyridoxamine 5'-phosphate oxidase-related, FMN-binding): 2 of 2 genomes (GK0739, RBAM_005780)
- rhtB (Threonine efflux protein): 1 of 2 genomes (GK0740)
- GOG3382 (Solo B3/4 domain (OB-fold DNA/RNA-binding) of Phe-aaRS-beta): 1 of 2 genomes (GK0741)
- dapA (Dihydrodipicolinate synthase (EC 4.2.1.52)): 1 of 2 genomes (RBAM_005640)
